# Guard_cell, subsidiary_cell, seedling

Organism: Zea mays
Source: GreenCells
Tissue: seedling

Published markers (1):
- Zm00001d037289:  -; https://doi.org/10.1016/j.cell.2021.04.014
